Osmoregulated periplasmic glucan (OPG) biosynthesis in Vibrio cholerae serotype O1 (strain ATCC 39541 / Classical Ogawa 395 / O395)

Class: Glycan metabolism

Member: Glucans biosynthesis protein G, gene opgG (VC0395_A0907), UniProt A5F1Q1
  Location: Periplasm
  Function: Involved in the biosynthesis of osmoregulated periplasmic glucans (OPGs).
  Evidence for the pathway: by sequence model
Member: Glucans biosynthesis glucosyltransferase H, gene opgH (VC0395_A0906), UniProt A5F1Q0, EC 2.4.1.-
  Location: Cell inner membrane; Multi-pass membrane protein
  Function: Involved in the biosynthesis of osmoregulated periplasmic glucans (OPGs).
  Evidence for the pathway: by sequence model
